Functional roles, each with the reactions it catalyses.

Ornithine cyclodeaminase (EC 4.3.1.12)
  rxn00471: Ornithine => NH3 + L-Proline
Peptidyl prolyl 4-hydroxylase, alpha subunit (EC 1.14.11.2)
  rxn00932: O2 + 2-Oxoglutarate + L-Proline => CO2 + Succinate + trans-4-Hydroxy-L-proline
Similar to eukaryotic Peptidyl prolyl 4-hydroxylase, alpha subunit (EC 1.14.11.2)
  rxn00932: O2 + 2-Oxoglutarate + L-Proline => CO2 + Succinate + trans-4-Hydroxy-L-proline
4-hydroxyproline epimerase (EC 5.1.1.8)
  rxn02360: trans-4-Hydroxy-L-proline <=> cis-4-Hydroxy-D-proline
D-amino-acid oxidase (EC 1.4.3.3)
  rxn02071: O2 + D-Proline => H2O2 + H+ + 1-Pyrroline-2-carboxylate
  rxn02946: O2 + cis-4-Hydroxy-D-proline => H2O2 + H+ + 1-Pyrroline-4-hydroxy-2-carboxylate
1-pyrroline-4-hydroxy-2-carboxylate deaminase (EC 3.5.4.22)
  rxn01635: H2O + H+ + 1-Pyrroline-4-hydroxy-2-carboxylate <=> NH3 + 2,5-Dioxopentanoate
Ketoglutarate semialdehyde dehydrogenase (EC 1.2.1.26)
  rxn00196: H2O + NADP + 2,5-Dioxopentanoate => NADPH + 2-Oxoglutarate + 2 H+
Aspartate aminotransferase (EC 2.6.1.1)
  rxn00260: 2-Oxoglutarate + L-Aspartate <=> L-Glutamate + Oxaloacetate
  rxn00527: 2-Oxoglutarate + L-Tyrosine <=> L-Glutamate + p-hydroxyphenylpyruvate
  rxn02339: 2-Oxoglutarate + 4-Hydroxy-L-glutamate <=> L-Glutamate + 4-Hydroxy-2-oxoglutarate
Oxaloacetate decarboxylase alpha chain (EC 4.1.1.3)
  rxn00162: Oxaloacetate + H+ => CO2 + Pyruvate
Oxaloacetate decarboxylase beta chain (EC 4.1.1.3)
  rxn00162: Oxaloacetate + H+ => CO2 + Pyruvate
Oxaloacetate decarboxylase gamma chain (EC 4.1.1.3)
  rxn00162: Oxaloacetate + H+ => CO2 + Pyruvate
4-Hydroxy-2-oxoglutarate aldolase (EC 4.1.3.16)
  rxn00328: 4-Hydroxy-2-oxoglutarate <=> Pyruvate + Glyoxalate
  rxn03884: 2-Keto-3-deoxy-6-phosphogluconate <=> Pyruvate + Glyceraldehyde3-phosphate
Delta-1-pyrroline-5-carboxylate dehydrogenase (EC 1.5.1.12)
  rxn00183: H2O + NAD + L-Glutamate5-semialdehyde => NADH + L-Glutamate + 2 H+
  rxn00503: 2 H2O + NAD + 1-Pyrroline-5-carboxylate => NADH + L-Glutamate + H+
Glutamate 5-kinase (EC 2.7.2.11)
  rxn00179: ATP + L-Glutamate <=> ADP + L-Glutamyl 5-phosphate
Gamma-glutamyl phosphate reductase (EC 1.2.1.41)
  rxn02373: NADP + Phosphate + L-Glutamate5-semialdehyde <=> NADPH + H+ + L-Glutamyl 5-phosphate
Pyrroline-5-carboxylate reductase (EC 1.5.1.2)
  rxn00929: NADH + 2 H+ + 1-Pyrroline-5-carboxylate => NAD + L-Proline
  rxn00931: NADPH + 2 H+ + 1-Pyrroline-5-carboxylate => NADP + L-Proline
Pyrroline-5-carboxylate reductase (EC 1.5.1.2), ProG-like
  rxn00929: NADH + 2 H+ + 1-Pyrroline-5-carboxylate => NAD + L-Proline
  rxn00931: NADPH + 2 H+ + 1-Pyrroline-5-carboxylate => NADP + L-Proline
  rxn02356: NADH + 2 H+ + 3-Hydroxy-L-1-pyrroline-5-carboxylate => NAD + trans-4-Hydroxy-L-proline
  rxn02358: NADPH + 2 H+ + 3-Hydroxy-L-1-pyrroline-5-carboxylate => NADP + trans-4-Hydroxy-L-proline
Proline racemase (EC 5.1.1.4)
  rxn00933: L-Proline <=> D-Proline
Proline/sodium symporter PutP (TC 2.A.21.2.1)
  rxn05221: L-Proline [outside] + Na+ [outside] <=> L-Proline [inside] + Na+ [inside]
L-Proline/Glycine betaine transporter ProP
  rxn05638: H+ [outside] + L-Proline [outside] <=> H+ [inside] + L-Proline [inside]
  rxn10945: L-Proline [outside] <=> L-Proline [inside]
D-proline reductase, 23 kDa subunit (EC 1.21.4.1)
  rxn02029: 5-Aminopentanoate + Lipoate <=> D-Proline + Dihydrolipoate
D-proline reductase, 26 kDa subunit (EC 1.21.4.1)
  rxn02029: 5-Aminopentanoate + Lipoate <=> D-Proline + Dihydrolipoate
D-proline reductase, 45 kDa subunit (EC 1.21.4.1)
  rxn02029: 5-Aminopentanoate + Lipoate <=> D-Proline + Dihydrolipoate
Prolyl-tRNA synthetase (EC 6.1.1.15)
  rxn13782: (nothing) <=> Protein biosynthesis
NADP-specific glutamate dehydrogenase (EC 1.4.1.4)
  rxn00184: H2O + NADP + L-Glutamate <=> NADPH + NH3 + 2-Oxoglutarate + H+
Ornithine aminotransferase (EC 2.6.1.13)
  rxn00467: 2-Oxoglutarate + Ornithine <=> L-Glutamate + L-Glutamate5-semialdehyde
Proline dehydrogenase (EC 1.5.99.8) (Proline oxidase)
  rxn02359: H+ + FADH2 + 3-Hydroxy-L-1-pyrroline-5-carboxylate => FAD + trans-4-Hydroxy-L-proline
  rxn09188: H+ + FADH2 + 1-Pyrroline-5-carboxylate => FAD + L-Proline
D-amino acid dehydrogenase small subunit (EC 1.4.99.1)
  rxn08291: H2O + FAD + D-Alanine <=> NH3 + Pyruvate + FADH2

The SEED subsystem above is Proline, 4-hydroxyproline uptake and utilization.
Class: Amino Acids and Derivatives > Proline and 4-hydroxyproline